Complex: BASC (Ab C-20) complex (BRCA1-associated genome surveillance complex)
Species: Homo sapiens
Database: CORUM
Description: For isolation of the BASC complex (Ab C-20), polyclonal antibodies against the carboxy-terminal epitope of BRCA1 were used.
Functions: nucleus; DNA repair; DNA damage response
Disease: BRCA1 is involved in breast cancer.
Purification: anti tag coimmunoprecipitation
Reference: PMID 10783165

Subunits (3):
- BRCA1 (BRCA1 DNA repair associated): Breast cancer type 1 susceptibility protein
- RAD50 (RAD50 double strand break repair protein): DNA repair protein RAD50
- MSH6 (mutS homolog 6): DNA mismatch repair protein Msh6
